Glycerolipid metabolism in Clostridium acetobutylicum ATCC 824
Subsystem of OptFlux repository model iCAC490, a genome-scale metabolic model of Clostridium acetobutylicum ATCC 824. It holds 9 reactions and 6 genes.

reaction | equation | compartment | EC | gene rule | PMID
R00847: ATP:glycerol 3-phosphotransferase | ADP + 0.74 H+ + sn-Glycerol 3-phosphate -> ATP + Glycerol | cytoplasm | 2.7.1.30 | CAC1321 | -
R01041: Glycerol:NADP+ oxidoreductase | NADP+ + Glycerol <-> NADPH + H+ + D-Glyceraldehyde | cytoplasm | 1.1.1.1, 1.1.1.2, 1.1.1.21, 1.1.1.72 | CAC3375|CAP0035|CAP0162 | -
R01514: ATP:(R)-glycerate 3-phosphotransferase | ADP + 0.76 H+ + 3-Phospho-D-glycerate -> ATP + D-Glycerate | cytoplasm | 2.7.1.31 | CAC2834 | -
R07287: 3'-phosphoadenylyl-sulfate:glycolithocholate sulfotransferase | CoA + Hexadecanoic acid <-> H2O + Acyl-CoA | cytoplasm | - | Unassigned | -
R02241: acyl-CoA:1-acyl-sn-glycerol-3-phosphate 2-O-acyltransferase | CoA + 1,2-didodecanoyl-sn-glycerol 3-phosphate <-> Acyl-CoA + 1-Acyl-sn-glycerol 3-phosphate|1-Acyl-sn-glycerol 3-phosphate|2-Lysophosphatidate|Lysophosphatidate|Lysophosphatidic acid | cytoplasm | 2.3.1.51 | CAC0965 | -
R02240: ATP:1,2-diacylglycerol 3-phosphotransferase | ATP + 1,2-Diacyl-sn-glycerol <-> ADP + 1,2-didodecanoyl-sn-glycerol 3-phosphate | cytoplasm | 2.7.1.107 | CAC1294 | -
R02689: UDPglucose:1,2-diacylglycerol 3-D-glucosyltransferase | UDP-glucose + 1,2-Diacyl-sn-glycerol <-> UDP + 3-D-Glucosyl-1,2-diacylglycerol | cytoplasm | 2.4.1.157 | Unassigned | -
R04377: NaN | UDP-glucose + 3-D-Glucosyl-1,2-diacylglycerol <-> UDP + Diglucosyl-diacylglycerol | cytoplasm | 2.4.1.- | Unassigned | -
R05081: Phosphatidylglycerol:membrane-derived-oligosaccharide-D-glucose | Phosphatidylglycerol (didodecanoyl, n-C12:0) + Diglucosyl-diacylglycerol <-> 1,2-Diacyl-sn-glycerol + Glycerophosphoglycoglycerolipid | cytoplasm | 2.7.8.20 | Unassigned | -